# leiurotoxin I
Type: peptide

Targets:
1. KCa2.1 [KCNN1] (channel blocker, antagonist; pIC50 6.5-7.1; human; PMID 10696100, 11527975)
2. KCa2.2 [KCNN2] (channel blocker, antagonist; pIC50 9.5-9.7; human; PMID 11527975, 10713270)
3. KCa2.2 [Kcnn2] (channel blocker, antagonist; pIC50 9.5; rat; PMID 10696100)
4. KCa2.3 [Kcnn3] (channel blocker, antagonist; pIC50 8.1; rat; PMID 11533126)
5. KCa2.3 [KCNN3] (channel blocker, antagonist; pIC50 8.7-9.0; human; PMID 11527975, 14978258)